COL1A2
Organism: Homo sapiens
Protein name: Collagen alpha-2(I) chain

Ligands in cell-cell communication lists:
COMP (Cartilage oligomeric matrix protein): listed by Cellinker (via LIANA)
VCAN (Versican core protein): listed by Cellinker (via LIANA)
VWF (von Willebrand factor): listed by Cellinker (via LIANA)